Text mining of the figure suggests these Homo sapiens genes: P4HB, COX15, HAS1, IK, DYRK3, MRPL58

Caption: Proposed model of DS1-mediated hormonal homeostasis regulating submergence tolerance.DS1, positively regulated by the type-B CK response regulator RR26, encodes DAHPS2, the first enzyme of the shikimate pathway, which supplies Trp for Trp-dependent IAA biosynthesis. In ds1 mutants, reduced IAA levels and excessive JA accumulation inhibit postgermination growth and lead to pleiotropic developmental defects. In WT plants, DS1 maintains IAA–JA balance, supporting normal growth but conferring limited submergence tolerance. In DS1-overexpressing (DS1-OE) and precisely edited (DS1-7X3) plants, elevated IAA levels and suppressed JA accumulation promote robust postgermination growth and significantly improve submergence tolerance. Black lines represent experimentally validated pathways, blue lines indicate previously reported pathways, and red lines represent putative or unverified regulatory relationships
Paper: Prime editing of an RR26-responsive cis-element enhances DAHPS2 expression and submergence tolerance in rice through the shikimate pathway. Dongdong Chen, et al. Plant Commun. 2026 Apr 13;7(4). PMC13084075, F7
Pathway figure: Proposed model of DS1-mediated hormonal homeostasis regulating submergence tolerance
